pyridoxal 5'-phosphate synthase (EC 1.4.3.5): catalytic mechanism

Escherichia coli pyridoxine 5'-phosphate oxidase is the enzyme catalysing the final step in the synthesis of pyridoxal 5'-phosphate, a vital cofactor in many metabolic processes including amino acid metabolism. This means that the synthetic pathway is of great importance to the survival of the bacteria. The enzyme is also present in higher organisms, and the Escherichia coli form is expected to show significant sequence and structural homology to the mammalian form. Of particular interest is the second binding site of PLP which protects the product of the reaction from release into the cell so it can be transferred directly onto the enzymes that require it.
Reference protein: Pyridoxine/pyridoxamine 5'-phosphate oxidase, pdxH (P0AFI7) of Escherichia coli (strain K12)
Reaction: dioxygen (CHEBI:15379) + water (CHEBI:15377) + pyridoxamine 5'-phosphate(1-) (CHEBI:58451) => hydrogen peroxide (CHEBI:16240) + ammonium (CHEBI:28938) + pyridoxal 5'-phosphate(2-) (CHEBI:597326)

Mechanism proposal 1 (rating 3 of 3): The reaction involves the oxidation of PNP to PLP using the cofactor FMN. It proceeds through hydride transfer from the 4'Carbon to the N7 of FMN, with steric strain from Arg 197 acting to place the substrate and cofactor in correct orientation for this to occur. This forms an electron deficient transition state; the oxygen lone pair then forms a bond to the 4'Carbon to result in the product.
Step 1. 
References: Active site structure and stereospecificity of Escherichia coli pyridoxine-5′-phosphate oxidase (PMID:11786019); Structure ofEscherichia colipyridoxine 5′-phosphate oxidase in a tetragonal crystal form: insights into the mechanistic pathway of the enzyme (PMID:15858270); Structure and mechanism of Escherichia coli pyridoxine 5′-phosphate oxidase (PMID:12686112)

Catalytic residues:
- Arg197 (Arg197 in PDB 1g79 chain A, CATH 2.30.110.10): steric role
